Ulk4 mouse PMID:35522199
Organism: Mus musculus
Type: Gene Ontology causal activity model
Gene products: Ulk4

Activities:
1. activity of Ulk4 [PMID 35522199]
   is causally upstream of or within cognition [PMID 35522199]
2. activity of Ulk4 [PMID 35522199]
   is causally upstream of or within phosphatidylinositol 3-kinase/protein kinase B signal transduction [PMID 35522199]
3. activity of Ulk4 [PMID 35522199]
   is causally upstream of or within adult walking behavior [PMID 35522199]
4. activity of Ulk4 [PMID 35522199]
   is causally upstream of or within learning or memory [PMID 35522199]
5. activity of Ulk4 [PMID 35522199]
   is causally upstream of or within pyramidal neuron differentiation [PMID 35522199]